Organism: Escherichia coli str. K-12 substr. MG1655
Source: Abasy Atlas

Repressed targets (3):
- mazE (b2783), MazE antitoxin of the MazF-MazE toxin-antitoxin system: strong evidence
- mazF (b2782), MazF toxin of the MazF-MazE toxin-antitoxin system that exhibits ribonuclease activity: strong evidence
- mazG (b2781), nucleoside triphosphate pyrophosphohydrolase: strong evidence

Regulon: MazE-MazF regulon
